Relations of Homo sapiens 5alpha-cholest-8-en-3beta-ol in Recon X, through Pathway Commons
The pairs below are inferred automatically from reactions and complexes. Any citations are for those, not for the pair itself.

5alpha-cholest-8-en-3beta-ol is produced from 5alpha-cholest-7-en-3beta-ol [PMID 4475632, 5810070, 11111101, 12133002]; zymosterol [PMID 9291139, 9638657, 11519011, 12162789, 14404284, 17984220 and 3 more].
5alpha-cholest-8-en-3beta-ol is used to produce 5alpha-cholest-7-en-3beta-ol [PMID 4475632, 5810070, 10391218, 10391219, 11111101, 12133002 and 2 more]; zymosterol [PMID 9291139, 9638657, 12162789].